7-hydroxycoumarin glucuronide
Rattus norvegicus, Comparative Toxicogenomics Database, MeSH C039928

Interactions in context:
- UGT2B15 protein results in increased abundance of 7-hydroxycoumarin glucuronide (PMID 7574722)
